Putative prophage CP4-6 integrase (intF, b0281, UniProt P71298)

Organism: Escherichia coli K-12 MG1655
General function: viral entry into host cell
Specific function: Integrase is necessary for integration of the phage into the host genome by site-specific recombination. In conjunction with excisionase, integrase is also necessary for excision of the prophage from the host genome.

Gene Ontology
Function: DNA binding; DNA integration; DNA recombination; establishment of integrated proviral latency; viral entry into host cell